MNXR108758: R04249

Reaction: (2-aminoethyl)phosphonate (MNXM1692) = (1R)-(2-amino-1-hydroxyethyl)phosphonate (MNXM6613)
Not balanced or not checked.
Compounds:
- (2-aminoethyl)phosphonate (MNXM1692; chebi:57418), C2H8NO3P, charge 0, SMILES [NH3+]CCP(=O)([O-])O
- (1R)-(2-amino-1-hydroxyethyl)phosphonate (MNXM6613; chebi:141612), C2H8NO4P, charge 0, SMILES [NH3+]C[C@H](O)P(=O)([O-])O
EC numbers: 1.1.99.-

The same reaction in each source database:
- KEGG R04249: 2-Aminoethylphosphonate <=> (2-Amino-1-hydroxyethyl)phosphonate
- ModelSEED rxn02963 (R04249): Ciliatine = 1-Hydroxy-2-aminoethylphosphonate
